Organism: Homo sapiens
Source: CORUM
Purification: coimmunoprecipitation
Reference: PMID 11163187

Subunits (3):
- UPF1 (UPF1 RNA helicase and ATPase): Regulator of nonsense transcripts 1
- UPF2 (UPF2 regulator of nonsense mediated mRNA decay): Regulator of nonsense transcripts 2
- UPF3A (UPF3A regulator of nonsense mediated mRNA decay): Regulator of nonsense transcripts 3A

Complex: Upf complex (UPF1, UPF2, UPF3a)
Human Upf proteins target mRNA for nonsense-mediated decay when bound downstream of a termination codon. Nonsense-mediated decay (NMD) rids eukaryotic cells of aberrant mRNAs containing premature termination codons. These are discriminated from true termination codons by downstream cis-elements, such as exon-exon junctions.
Functions: RNA binding; cytoplasm; RNA catabolic process; nuclear matrix
